APOBEC3D (Homo sapiens): relations recorded in Comparative Toxicogenomics Database

APOBEC3D is affected by Aflatoxin B2 alpha [PMID 30157460]; all-trans-retinoic acid [PMID 33167477]; benzo[a]pyrene [PMID 27901495, 30157460, 32234424]; bisphenol A [PMID 31601247]; cisplatin [PMID 27392435]; copper(II) sulfate [PMID 19549813]; nickel sulfate [PMID 22714537]; silicon dioxide [PMID 25895662]; urethane [PMID 28818685]; valproic acid [PMID 29154799].